Organism: Oryctolagus cuniculus
Source: PhosphoSitePlus kinase-substrate dataset
Notation: residue and position, then seven residues on each side, with modifiable residues in lower case

Substrates (1):
- GYS1 (glycogen synthase 1): S641 YRYPRPAsVPPsPSL in Glycogen_syn (in vitro, human kinase)

Kinase: PASK (PAS domain containing serine/threonine kinase)
